Organism: Homo sapiens
Source: DIANA-TarBase

Experimentally supported targets (52):
- WDR26 (WD repeat domain 26)
- UQCRH (ubiquinol-cytochrome c reductase hinge protein)
- NAP1L2 (nucleosome assembly protein 1 like 2)
- ERCC6 (ERCC excision repair 6, chromatin remodeling factor)
- WBP2 (WW domain binding protein 2)
- G3BP1 (G3BP stress granule assembly factor 1)
- USP37 (ubiquitin specific peptidase 37)
- SCARB2 (scavenger receptor class B member 2)
- ARPP19 (cAMP regulated phosphoprotein 19)
- HEATR5A (HEAT repeat containing 5A)
- SON (SON DNA and RNA binding protein)
- B2M (beta-2-microglobulin)
- CCN2 (cellular communication network factor 2)
- FBN2 (fibrillin 2)
- VHL (von Hippel-Lindau tumor suppressor)
- TRAM2 (translocation associated membrane protein 2)
- SERPINE2 (serpin family E member 2)
- PSIP1 (PC4 and SRSF1 interacting protein 1)
- MRPL20 (mitochondrial ribosomal protein L20)
- KBTBD8 (kelch repeat and BTB domain containing 8)
- GOLGA5 (golgin A5)
- ARL6IP1 (ARL6 interacting reticulophagy regulator 1)
- PTX3 (pentraxin 3)
- MTPN (myotrophin)
- IL6ST (interleukin 6 cytokine family signal transducer)
- LHFPL2 (LHFPL tetraspan subfamily member 2)
- KLHL42 (kelch like family member 42)
- SRRM2 (serine/arginine repetitive matrix 2)
- PBRM1 (polybromo 1)
- XRN1 (5'-3' exoribonuclease 1)
- MORF4L2 (mortality factor 4 like 2)
- CHUK (component of inhibitor of nuclear factor kappa B kinase complex)
- LDLR (low density lipoprotein receptor)
- TVP23B (trans-golgi network vesicle protein 23 homolog B)
- NOTCH2 (notch receptor 2)
- GLI3 (GLI family zinc finger 3)
- CCND1 (cyclin D1)
- TTI1 (TELO2 interacting protein 1)
- HNRNPR (heterogeneous nuclear ribonucleoprotein R)
- TXNRD1 (thioredoxin reductase 1)
- CEP350 (centrosomal protein 350)
- TXNIP (thioredoxin interacting protein)
- MYL12A (myosin light chain 12A)
- PTGS2 (prostaglandin-endoperoxide synthase 2)
- SRGAP1 (SLIT-ROBO Rho GTPase activating protein 1)
- IRS2 (insulin receptor substrate 2)
- AFAP1 (actin filament associated protein 1)
- TJP1 (tight junction protein 1)
- DICER1 (dicer 1, ribonuclease III)
- CSDE1 (cold shock domain containing E1)
- PSME4 (proteasome activator subunit 4)
- NPTN (neuroplastin)

microRNA: hsa-miR-7-2-3p
